Pathway figure: Neutrophil metabolic pathways
Paper: Insights into Neutrophil Dysfunction in Inherited Metabolic Disorders. Anja Wolf, et al. J Innate Immun. 2026;18(1). PMC13282112, F1
Automatic matches of the figure's words to Homo sapiens gene names (unchecked): G6PD, CBL, G6PC3

Caption: Neutrophil metabolic pathways. Glucose uptake via GLUT transporters fuels glycolysis for ATP generation and provides G6P for NADPH production through the PPP, supporting NOX-dependent ROS production. Glycogen cycling maintains intracellular glucose availability under nutrient-limiting conditions, with the final step of glycogenolysis mediated by ER-embedded G6Pase. Glycolytic intermediates drive the synthesis of cytoplasmic UDP-sugars and glycans, supplying substrates for protein glycosylation in the ER. Functional mitochondria contribute via the TCA cycle and OXPHOS, utilizing pyruvate, glutamine, fatty acids, and propionate-derived intermediates. In addition to ATP production, metabolic intermediates support various intracellular biosynthetic processes. Figure created with BioRender (BioRender.com)
